A glycan

Properties
- Mass: 1055 (Cer)
- Composition: (Gal)3 (GalNAc)1 (Glc)1 (GlcNAc)1 (Cer)1

Name of this glycan: iGb4-nLc6-Cer
KEGG glycan G05492
Also called: (Gal)3 (GalNAc)1 (Glc)1 (GlcNAc)1 (Cer)1

Cross-references
- CCSD
- GlyTouCan: G62672CD
- JCGGDB: JCGG-STR024661
